2-O-acetyl-3-O-trans-coutarate biosynthesis

Organisms with evidence: Spinacia oleracea
Source: PlantCyc 17.0

Reaction steps:
1. UDP-α-D-glucose + 4-coumarate => 1-O-(4-coumaroyl)-β-D-glucose + UDP (EC 2.4.1; RXN-22902)
   no enzyme is linked to this step in the database
2. 1-O-(4-coumaroyl)-β-D-glucose + meso-tartrate => trans-coutarate + D-glucopyranose (EC 2.3.1; RXN-15359)
   enzyme: meso-tartrate p-coumaroyltransferase [Spinacia oleracea], gene not recorded. Note: The enzymatic activity of a meso-tartrate p-coumaroyltransferase was identified in crude extracts of young leaves of Spinacea oleracea and biochemically characterized. The enzyme accepted exclusively meso-tartrate and the acyl-glucose donor 1-O-(4-coumaroyl)-β-D-glucose to yield trans-coutarate. All the compounds involved in the reaction have been identified in spinach leave extracts and confirmed by thin layer chromatography (TLC), high performance liquid chromatography (HPLC), fast atom bombardment mass spectrometry (FAB MS) and proton nuclear magnetic resonance spectroscopy (1H NMR).
3. trans-coutarate + acetyl-CoA => 2-O-acetyl-3-O-trans-coutarate + coenzyme A (EC 2.3.1; RXN-15360)
   enzyme: trans-coutarate acetyltransferase [Spinacia oleracea], gene not recorded. Note: The enzymatic activity of a trans-coutarateacetyltransferase was identified in crude extracts of young leaves of Spinacea oleracea and biochemically characterized. The enzyme accepted trans-coutarate and the acetyl-donor acetyl-CoA to yield 2-O-acetyl-3-O-trans-coutarate. All the compounds involved in the reaction have been identified in spinach leave extracts and confirmed by thin layer chromatography (TLC), high performance liquid chromatography (HPLC), fast atom bombardment mass spectrometry (FAB MS) and proton nuclear magnetic resonance spectroscopy (1H NMR). The accumulation pattern of the tartrate p-coumaroyl conjugate highly corresponded to the activity of the trans-coutarate acetyltransferase during cotyledon growth.

Identifier: PWY-7460
Pathway class: Cinnamate Biosynthesis
Expected taxonomic range: Magnoliopsida
References: PMID 2690858

Summary:
The accumulation of hydroxylated cinnamate conjugates which built up an impressive array of compounds in higher plants is well known and documented [PMID 2690858]. Hydroxycinnamates can form esters with a broad variety of carboxylic acids, for instance with L-tartrate (this pathway), D-glucarate (see caffeoylglucarate biosynthesis and hydroxycinnamate sugar acid ester biosynthesis) and D-gluconate. The main hydroxycinnamate dicarboxylate ester found in spinach is 2-O-acetyl-3-O-trans-coutarate which is the result of the somewhat unusual esterification of meso-tartrate with 4-coumarate. The biosynthesis of 2-O-acetyl-3-O-trans-coutarate has been elucidated in Spinacea oleracea from crude leave extracts. The pathway consists of two reactions which, originating from meso-tartrate successively confer acyl and acetyl moieties to the C-3 and C-2 position of meso-tartrate. The first step is the addition of 4-coumarate catalyzed by the meso-tartrate p-coumaroyltransferase which uses the acyl-glucose donor 1-O-(4-coumaroyl)-β-D-glucose to yield trans-coutarate. In the second step an acetyl-group is appended to trans-coutarate utilizing the acetyl-donor acetyl-CoA which is catalyzed by a trans-coutarateacetyltransferase and yields the final product of the pathway, i.e. 2-O-acetyl-3-O-trans-coutarate.
